L-methionine biosynthesis via de novo pathway in Escherichia coli O1:K1 / APEC

Class: Amino-acid biosynthesis

Sub-pathway: L-methionine from L-homocysteine (MetE route)
Step 1 of 1: 5-methyltetrahydropteroyltriglutamate--homocysteine methyltransferase, gene metE (Ecok1_37930), UniProt A1AHZ7, EC 2.1.1.14
  5-methyltetrahydropteroyltri-L-glutamate + L-homocysteine = tetrahydropteroyltri-L-glutamate + L-methionine [RHEA:21196]
  Cofactors: Zn(2+)
  Evidence for the pathway: by sequence model

Sub-pathway: O-succinyl-L-homoserine from L-homoserine
Step 1 of 1: Homoserine O-succinyltransferase, gene metAS (Ecok1_39790), UniProt A1AII3, EC 2.3.1.46
  L-homoserine + succinyl-CoA = O-succinyl-L-homoserine + CoA [RHEA:22008]
  Location: Cytoplasm
  Evidence for the pathway: by sequence model
